M6A “Writer” Gene METTL14: A Favorable Prognostic Biomarker and Correlated With Immune Infiltrates in Rectal Cancer
M6A “Writer” Gene METTL14: A Favorable Prognostic Biomarker and Correlated With Immune Infiltrates in Rectal Cancer. Changjing Cai, et al. Front Oncol. 2021;11:615296. PMC8247640, F5

METTL14 is a prognostic biomarker correlated with immune infiltration in rectal cancer. (A) GO analysis of the Arraystar Human m6A-mRNA Epitranscriptomic microarray data on the immunology. (B–F) KEGG analysis of the Arraystar Human m6A-mRNA Epitranscriptomic microarray data on the immunology (the enriched genes are highlighted in red in the signaling pathway map). (G–I) The expression level of METTL14 in the tissue array. (J) Log-rank survival analysis of METTL14 in the retrospective cohort.
